Metabolic pathway for propionyl-CoA carboxylase (PCC)
Short-Term Rescue of Neonatal Lethality in a Mouse Model of Propionic Acidemia by Gene Therapy. Sean E. Hofherr, et al. Hum Gene Ther. 2009 Feb;20(2):169-180. PMC2922073, F1

Metabolic pathway for propionyl-CoA carboxylase (PCC). The pathways in a normal patient (A) and in a propionic acidemia patient (B).
